Type: protein
Organism: Homo sapiens

Targets:
[this protein] up-regulates RAB5A by binding. PMID 11452015
[this protein] up-regulates the activity of RAB5A as a guanine nucleotide exchange factor. PMID 27411398

Regulator: RABGEF1
Identifier: Q9UJ41
Protein name: Rab5 GDP/GTP exchange factor